Apoptosis modulation and signaling
Organism: Bos taurus. WikiPathways WP3148.
This pathway was inferred from Homo sapiens pathway WP1772 with a 90.0% conversion rate.
Classified as: apoptotic cell death pathway

Apoptosis, or cell death program, can be activated by various mechanisms within the extrinsic and the intrinsic pathway. While activation of cell death receptors leads to the engagement of the extrinsic pathway, the intrinsic pathway is activated by mitochondria during cellular stress, both 
resulting in an activation of caspases. 
In the present pathway we emphasized the activation of caspases by those two pathways in pancreatic cancer (PDAC) cells. Please notice, that PDAC cells are so called type-II cells. In these cells the activation of cell death receptors is not sufficient to activated caspases. By cleavage of Bid, type-II cells activate the intrinsic pathway as "amplification loop".

Steps of the pathway (the order is not curated; it follows the arrows of the diagram):
1. IL1R1 leads to TRADD
2. TRADD leads to RIPK1
3. TRADD leads to FADD
4. RIPK1 leads to CRADD
5. FADD -- CASP8
6. TNFRSF1A -- TRADD
7. TNFRSF25 -- TRADD
8. TNFRSF10D inhibits TNFSF10
9. TNFSF10 leads to TNFRSF10D
10. TNFRSF10D leads to TRADD
11. TNFRSF6B inhibits FASLG
12. FASLG leads to FAS
13. FAS leads to FADD
14. (CRADD, CASP2) is converted to CASP2
15. CASP2 is converted to BID2
16. BID2 leads to BAX [mitochondria]
17. TP53 leads to PIDD1
18. PIDD1 leads to CRADD
19. TNFRSF11B inhibits TNFSF10
20. HN1 (JPT1) inhibits BID2
21. Ca²⁺ leads to CAPNS1
22. CAPNS1 leads to BID2
23. BIRC5 leads to PRKD1
24. PRKD1 leads to FLIP (CFLAR)
25. PRKD1 leads to PEA15
26. FLIP (CFLAR) inhibits CASP8
27. PEA15 inhibits CASP8
28. BCL2A1 inhibits BID2
29. PTPN13 inhibits DISC
30. DISC leads to CASP2
31. CASP2 leads to CASP8
32. CASP8 leads to BID2
33. MADD leads to DISC
34. CASP10 -- CASP8
35. (MIR29B1, MIR29B2) inhibits MCL1 [mitochondria] (PMID 17404574)
36. BNIP3 [mitochondria] leads to BAK1 [mitochondria]
37. BAK1 [mitochondria] -- MCL1 [mitochondria]
38. BAK1 [mitochondria] -- BCL2L2 [mitochondria]
39. BAK1 [mitochondria] -- Bcl-B [mitochondria]
40. BMF [mitochondria] -- BAK1 [mitochondria]
41. BCL2 [mitochondria] inhibits BAK1 [mitochondria]
42. Noxa [mitochondria] -- BAK1 [mitochondria]
43. HSPA1A inhibits BCL2L1 [mitochondria]
44. BCL2L1 [mitochondria] -- BAK1 [mitochondria]
45. BOK [mitochondria] leads to (APAF1, CASP9, CYCS)
46. BOK [mitochondria] leads to HTRA2
47. BOK [mitochondria] leads to ENDOG
48. (APAF1, CASP9, CYCS) leads to CASP7
49. BCL2L1 [mitochondria] leads to BAK1 [mitochondria]
50. BCL2L11 [mitochondria] -- BAK1 [mitochondria]
51. (CASP2, CASP3, CASP7) leads to DFFA
52. DFFA inhibits DFFB
53. DFFB leads to DNA-Fragmentation
54. DIABLO inhibits BIRC5
55. DIABLO inhibits BIRC3
56. BIRC3 inhibits CASP3
57. CASP3 leads to CASP1
58. CASP3 leads to CASP13 (CASP4)
59. CASP1 leads to CASP6
60. CASP6 leads to CASP3
61. CASP13 (CASP4) leads to CASP6
62. BIRC6 inhibits CASP9
63. SEPT4 (SEPTIN4) inhibits BIRC3
64. CDKN2A leads to DNA
65. MADD leads to MAPK3
66. MAPK3 leads to DNA
67. FLIP (CFLAR) leads to DAXX
68. DAXX leads to FOS
69. DAXX leads to MAP3K5
70. FOS leads to DNA
71. MAP3K5 leads to MAPK8
72. MAP3K5 leads to DAXX
73. MAPK8 leads to JUN
74. JUN leads to DNA
75. TOLLIP leads to TRAF6
76. TOLLIP leads to MAP3K14
77. TRAF6 leads to MAPK8
78. MAP3K14 leads to IKBKB
79. IKBKB leads to BIKBA (NFKBIA)
80. BIKBA (NFKBIA) leads to NFKB1
81. NFKB1 leads to DNA
82. IL1R2 inhibits IL1R1
83. TNFRSF1B leads to TRAFs
84. TRAFs leads to MAP3K14
85. TRAFs leads to MAP3K5
86. FAS leads to DAXX
87. TNFRSF25 leads to TRAFs
88. TNFRSF1A leads to TRADD
89. TNFRSF1A leads to RIPK1
90. TRADD -- TRAFs
91. TRADD leads to TRAF3
92. TRAF3 inhibits TRAFs
93. RIPK1 leads to MAP3K14

Also drawn, without a connecting line: CASP2; HRK [mitochondria]; BLK [mitochondria]; BIK [mitochondria]; BAD [mitochondria]; Puma [mitochondria]; CYCS; APAF1; AIFM2; AIFM1; PTRH2; BIRC7; NAIP; BIRC2; XIAP; TNFRSF1A; IRAK1; MYD88

Gene products (85): MAPK8, BIRC3, IL1R1, JUN, NFKBIA, DAXX, BIRC5, BCL2A1, CASP2, APAF1, BOK, IKBKB, BCL2L11, BAX, TOLLIP, TNFRSF11B, IL1R2, MADD, CFLAR, AIFM1, TRADD, FASLG, TRAF6, CASP3, CASP4, MAP3K14, TNFRSF25, MAPK3, MYD88, CASP6, TNFRSF1B, CRADD, SEPTIN4, CASP9, CASP1, CDKN2A, BLK, BAG3, HSPA1A, PIDD1, BIRC6, BIK, CYCS, MAP3K5, BAD, BCL2L2, BID, TP53, CASP7, TNFRSF1A, HRK, PRKD1, JPT1, NAIP, XIAP, CAPNS1, AIFM2, MCL1, BMF, TNFRSF6B, PTRH2, RIPK1, PTPN13, TNFRSF10D, ENDOG, TNFSF10, BAK1, HTRA2, DFFA, BNIP3, PEA15, FOS, Bcl-B, FADD, DFFB, FAS, CASP8, BCL2, DIABLO, IRAK1, NFKB1, BCL2L1, TRAF3, BIRC2, BIRC7

Small molecules: Ca²⁺ (HMDB0000464)

Diagram labels: The interactions of this pathway were computationally validated. See reference.; PIDDosome; Mitochondria; "Amplification loop"; Activation of Caspases- extrinsic pathway; Apoptosome; Apoptotic factors; Modulation of apoptosis; Activation of Caspases- intrinsic pathway
References:
- Rأ¼ckert F et al. (2010) Examination of apoptosis signaling in pancreatic cancer by computational signal transduction analysis. PLoS One. PMID 20808857
- Mott JL et al. (2007) mir-29 regulates Mcl-1 protein expression and apoptosis. Oncogene. PMID 17404574